Uts2d: innate immunity interactions
Curated in InnateDB. Organism: Mus musculus.

- Uts2d interacts with Irf8 (physical association; Uts2d dna). chromatin immunoprecipitation array, macrophage, ascites, PMID 21731497